OptFlux repository model iMA871: Biosynthesis of Galactocerebroside
Organism: an organism that the file does not name
3 reactions and 1 gene.

- UDP-galactose + Cerebrin 2(comp. A) -> Galactosylceramide(Comp. A) + UDP_C9H14N2O12P2 in the cytoplasm. 2-hydroxyacylsphingosine 1-beta-galactosyltransferase (EC 2.4.1.45), encoded by g45922.
- 0.5 Galactosylceramide(Comp. A) + 0.5 Galactosylceramide(Comp. B) -> Galactosylceramide in the cytoplasm. Artifical reaction, no gene assigned.
- UDP-galactose + Cerebrin 2(comp. B) -> UDP_C9H14N2O12P2 + Galactosylceramide(Comp. B) in the cytoplasm. 2-hydroxyacylsphingosine 1-beta-galactosyltransferase (EC 2.4.1.45), encoded by g45922.